Possible Homo sapiens genes, matched automatically to the figure's text: AKT2, ATF4, ATG7, DDIT3, ATG5, TRIB3, RPS6KB1, AKT3, MAP1LC3A, MTOR, AKT1

Caption: A hypothetical model for the signaling pathway and the role of FKB-induced autophagy in GBM cells. FKB induces autophagy through the ER stress-dependent ATF4-DDIT3-TRIB3-AKT-MTOR-RPS6KB1 signaling pathway in GBM cells. Briefly, FKB upregulates ER stress-related proteins and ATF4-DDIT3-TRIB3 signaling. Increased activity in these proteins inactivates the phosphorylation status of AKT and its critical downstream components, MTOR and RPS6KB1, thus leading to increased autophagy flux.
Paper: Inhibition of glioma growth by flavokawain B is mediated through endoplasmic reticulum stress induced autophagy. Jiwei Wang, et al. Autophagy. 2018;14(11):2007-2022. PMC6152528, Figure 11
Pathway figure: Hypothetical model for the signaling pathway and the role of FKB-induced autophagy in GBM cells
